H1-6 (histone cluster 1, H1t)
Signalling relations curated in SPIKE. Organism: Homo sapiens.

- Member of: H1 (family)
- Interacts with: GSK3B (Y2H) [PMID 17145710]